Pros1: innate immunity interactions
Curated in InnateDB. Organism: Mus musculus.

Egr2 interacts with Pros1 (physical association; Pros1 dna). chromatin immunoprecipitation assay, CD4-positive helper T cell, lymphoid tissue, PMID 23548837